Reactions of EC class 2.3.1 outside named pathways (BKMS-react) (part 4 of 6)

-  (EC 2.3.1): 2,4-di(2-methyl)butanoyl-3-(5-methyl)hexanoyl-sucrose + (2S)-2-methylbutanoyl-CoA = 2,4,6-tri(2-methyl)butanoyl-3-(5-methyl)hexanoyl-sucrose + coenzyme A
   note: natural substrates
   ids: MetaCyc RXN18C3-112
-  (EC 2.3.1): 2,4-di(2-methyl)butanoyl-3-(6-methyl)heptanoyl-sucrose + isobutanoyl-CoA = 2,4-di(2-methyl)butanoyl-3-(6-methyl)heptanoyl-6-isobutanoyl-sucrose + coenzyme A
   note: natural substrates
   ids: MetaCyc RXN18C3-113
-  (EC 2.3.1): 2,4-di(2-methyl)butanoyl-3-(6-methyl)heptanoyl-sucrose + (2S)-2-methylbutanoyl-CoA = 2,4-di(2-methyl)butanoyl-3-(6-methyl)heptanoyl-6-(2-methyl)butanoyl-sucrose + coenzyme A
   note: natural substrates
   ids: MetaCyc RXN18C3-114
-  (EC 2.3.1): arachidoyl-[acp] + coenzyme A = arachidoyl-CoA + soluble [acyl-carrier protein]
   note: natural substrates, generic, protein
   ids: MetaCyc RXN1G-574
-  (EC 2.3.1): Salmonella enterica serotype O:4 (B1) O antigen + lipid A-core oligosaccharide (Salmonella typhimurium) = Salmonella LT2 LPS + di-trans,octa-cis-undecaprenyl diphosphate + H+
   note: natural substrates, generic, polymer, protein
   ids: MetaCyc RXN1R65-45
- 2-oxo-3-(phosphooxy)propyl 3-oxoalkanoate synthase (EC 2.3.1.277): 3-oxodecanoyl-[acp] + glycerone phosphate = 2-oxo-3-(phosphooxy)propyl 3-oxodecanoate + soluble [acyl-carrier protein]
   note: natural substrates, generic, protein
   ids: MetaCyc RXN1UA-47
- 2-oxo-3-(phosphooxy)propyl 3-oxoalkanoate synthase (EC 2.3.1.277): 8-methyl-3-oxodecanoyl-[acp] + glycerone phosphate = 2-oxo-3-(phosphooxy)propyl 8-methyl-3-oxodecanoate + soluble [acyl-carrier protein]
   note: natural substrates, generic, protein
   ids: MetaCyc RXN1UA-66
-  (EC 2.3.1): Helicobacter pylori O-antigen + H. pylori core oligosaccharide-lipid A = H. pylori lipopolysaccharide + di-trans,octa-cis-undecaprenyl diphosphate + H+
   note: natural substrates, generic, polymer, protein
   ids: MetaCyc RXN2DNV-36
-  (EC 2.3.1): coenzyme A + myristoyl-[acp] = soluble [acyl-carrier protein] + myristoyl-CoA
   note: natural substrates, generic, protein
   ids: MetaCyc RXN3O-8214
-  (EC 2.3.1): ethanol + medium-chain fatty acyl-CoA = medium-chain acyl ethyl ester + coenzyme A
   note: natural substrates, generic
   ids: MetaCyc RXN3O-9872
-  (EC 2.3.1): ethanol + octanoyl-CoA = ethyl octanoate + coenzyme A
   note: natural substrates
   ids: MetaCyc RXN3O-9875
-  (EC 2.3.1): ethanol + decanoyl-CoA = ethyl decanoate + coenzyme A
   note: natural substrates
   ids: MetaCyc RXN3O-9876
- fatty-acid synthase system (EC 2.3.1.85); fatty-acyl-CoA synthase system (EC 2.3.1.86): (3R)-3-hydroxyacyl-[acp domain within a fatty acid synthase] + NADP+ = 3-oxoacyl-[acp domain within a fatty acid synthase] + NADPH + H+
   note: natural substrates, generic, protein
   ids: MetaCyc RXN66-645
- fatty-acid synthase system (EC 2.3.1.85); fatty-acyl-CoA synthase system (EC 2.3.1.86): (3R)-3-hydroxyacyl-[acp domain within a fatty acid synthase] = trans-2,3-dehydroacyl-[acp domain within a fatty acid synthase] + H2O
   note: natural substrates, generic, protein
   ids: MetaCyc RXN66-646
- fatty-acid synthase system (EC 2.3.1.85); fatty-acyl-CoA synthase system (EC 2.3.1.86): acyl-[acp domain within a fatty acid synthase] + NADP+ = trans-2,3-dehydroacyl-[acp domain within a fatty acid synthase] + NADPH + H+
   note: natural substrates, generic, protein
   ids: MetaCyc RXN66-647
- fatty-acid synthase system (EC 2.3.1.85); fatty-acyl-CoA synthase system (EC 2.3.1.86): acyl-[acp domain within a fatty acid synthase] + malonyl-CoA + H+ = 3-oxoacyl-[acp domain within a fatty acid synthase] + CO2 + coenzyme A
   note: natural substrates, generic, protein
   ids: MetaCyc RXN66-648
- protein acetyllysine N-acetyltransferase (EC 2.3.1.286): [alpha-tubulin]-N6-acetyl-L-lysine + NAD+ + H2O = [alpha-tubuline]-L-lysine + 2''-O-acetyl-ADP-ribose + nicotinamide
   note: natural substrates
   ids: MetaCyc RXN66-675
-  (EC 2.3.1): acetyl-CoA + N-terminal L-aspartyl-L-aspartyl-L-aspartyl-[actin] = N-terminal N-acetyl-L-aspartyl-L-aspartyl-L-aspartyl-[actin] + coenzyme A + H+
   note: natural substrates, protein
   ids: MetaCyc RXN66-676
-  (EC 2.3.1): acetyl-CoA + N-terminal L-glutamyl-L-glutamy-L-glutamy-[actin] = N-terminal N-acetyl-L-glutamyl-L-glutamyl-L-glutamyl-[actin] + coenzyme A + H+
   note: natural substrates, protein
   ids: MetaCyc RXN66-677
- sterol O-acyltransferase (EC 2.3.1.26): long-chain fatty acyl-CoA + cholesterol = long-chain acyl-cholesterol ester + coenzyme A
   note: natural substrates, generic
   ids: MetaCyc STEROL-O-ACYLTRANSFERASE-RXN
- monacolin J acid methylbutanoate transferase (EC 2.3.1.238): monacolin J acid + (S)-2-methylbutanoyl-[2-methylbutanoate polyketide synthase] = lovastatin acid + [2-methylbutanoate polyketide synthase]
   note: natural substrates, generic, protein
   ids: BRENDA BR51188
- protein S-acyltransferase (EC 2.3.1.225): palmitoyl-CoA + [Yck2]-L-cysteine = [Yck2]-S-palmitoyl-L-cysteine + CoA
   note: natural substrates, generic
   ids: BRENDA BS419523
- diacylglycerol O-acyltransferase (EC 2.3.1.20): 1,2-dioleoylglycerol + palmitoyl-CoA = 1,2-dioleoyl-3-palmitoylglycerol + CoA
   note: natural substrates
   ids: BRENDA BS386019
- phosphatidylinositol dimannoside acyltransferase (EC 2.3.1.265): palmitoyl-CoA + 2-O-alpha-D-mannosyl-1-phosphatidyl-1D-myo-inositol = CoA + 2-O-(6-O-palmitoyl-alpha-D-mannosyl)-1-phosphatidyl-1D-myo-inositol
   note: natural substrates, generic
   ids: BRENDA BS441840
- phosphatidylinositol dimannoside acyltransferase (EC 2.3.1.265): palmitoyl-CoA + 2,6-di-O-alpha-D-mannosyl-1-phosphatidyl-1D-myo-inositol = CoA + 2-O-(6-O-palmitoyl-alpha-D-mannosyl)-6-O-alpha-D-mannosyl-1-phosphatidyl-1D-myo-inositol
   note: natural substrates, generic
   ids: BRENDA BS441839
- glycerophosphocholine O-acyltransferase (EC 2.3.1.B36): palmitoyl-CoA + glycerophosphocholine = CoA + 1-palmitoyl-sn-glycero-3-phosphocholine
   note: natural substrates
   ids: BRENDA BS435701
- phosphatidylcholine-retinol O-acyltransferase (EC 2.3.1.135): palmitoyl-CoA + all-trans-retinol-[cellular retinol-binding protein] = CoA + all-trans-retinyl palmitate-[cellular retinol-binding protein]
   note: natural substrates
   ids: BRENDA BS386647
- phosphatidylcholine-retinol O-acyltransferase (EC 2.3.1.135): palmitoyl-CoA + 11-cis-retinol-[cellular retinol-binding protein] = CoA + 11-cis-retinyl palmitate-[cellular retinol-binding protein]
   note: natural substrates
   ids: BRENDA BS386645
- long-chain-alcohol O-fatty-acyltransferase (EC 2.3.1.75): 2 1,8-octanedithiol + 3 palmitoyl-CoA = 1-S-monopalmitoyloctanedithiol + 1,8-S-dipalmitoyloctanedithiol + 3 CoA
   note: natural substrates
   ids: BRENDA BS386023
- sphingosine N-acyltransferase (EC 2.3.1.24); sphingoid base N-palmitoyltransferase (EC 2.3.1.291); ultra-long-chain ceramide synthase (EC 2.3.1.298): palmitoyl-CoA + sphingosine = CoA + N-palmitoylsphingosine
   note: natural substrates
   ids: BRENDA BS320742
- protein S-acyltransferase (EC 2.3.1.225): palmitoyl-CoA + [Gialpha1]-L-cysteine = [Gialpha1]-S-palmitoyl-L-cysteine + CoA
   note: natural substrates
   ids: BRENDA BS419509
- protein S-acyltransferase (EC 2.3.1.225): palmitoyl-CoA + [rhodopsin]-L-cysteine = [rhodopsin]-S-palmitoyl-L-cysteine + CoA
   note: natural substrates
   ids: BRENDA BS419518
- glycoprotein O-fatty-acyltransferase (EC 2.3.1.142): palmitoyl-CoA + adenylate cyclase toxin = CoA + palmitoyladenylate cyclase toxin
   note: natural substrates
   ids: BRENDA BS320515
- protein S-acyltransferase (EC 2.3.1.225): palmitoyl-CoA + [endothelial nitric oxide synthase]-L-cysteine = [endothelial nitric oxide synthase]-S-palmitoyl-L-cysteine + CoA
   note: natural substrates, protein
   ids: BRENDA BS419504
- protein S-acyltransferase (EC 2.3.1.225): palmitoyl-CoA + [G protein alpha subunit]-L-cysteine = [G protein alpha subunit]-S-palmitoyl-L-cysteine + CoA
   note: natural substrates, generic, protein
   ids: BRENDA BS419505
- protein S-acyltransferase (EC 2.3.1.225): palmitoyl-CoA + [G-protein alpha subunit Galphai]-L-cysteine = [G-protein alpha subunit Galphai]-S-palmitoyl-L-cysteine + CoA
   note: natural substrates, generic, protein
   ids: BRENDA BS419506
- protein S-acyltransferase (EC 2.3.1.225): palmitoyl-CoA + [Ga protein]-L-cysteine = [Ga protein]-S-palmitoyl-L-cysteine + CoA
   note: natural substrates, generic, protein
   ids: BRENDA BS419507
- protein S-acyltransferase (EC 2.3.1.225): palmitoyl-CoA + [GAP-43 protein]-L-cysteine = [GAP-43 protein]-S-palmitoyl-L-cysteine + CoA
   note: natural substrates
   ids: BRENDA BS419508
- protein S-acyltransferase (EC 2.3.1.225): palmitoyl-CoA + [H-Ras]-L-cysteine = [H-Ras]-S-palmitoyl-L-cysteine + CoA
   note: natural substrates
   ids: BRENDA BS419510
- protein S-acyltransferase (EC 2.3.1.225): palmitoyl-CoA + [Lck]-L-cysteine = [Lck]-S-palmitoyl-L-cysteine + CoA
   note: natural substrates
   ids: BRENDA BS419511
- protein S-acyltransferase (EC 2.3.1.225): palmitoyl-CoA + [PSD95]-L-cysteine = [Ras]-S-palmitoyl-L-cysteine + CoA
   note: natural substrates
   ids: BRENDA BS419513
- protein S-acyltransferase (EC 2.3.1.225): palmitoyl-CoA + [Ras1p]-L-cysteine = [Ras1p]-S-palmitoyl-L-cysteine + CoA
   note: natural substrates
   ids: BRENDA BS419514
- protein S-acyltransferase (EC 2.3.1.225): palmitoyl-CoA + [Ras2p]-L-cysteine = [Ras2p]-S-palmitoyl-L-cysteine + CoA
   note: natural substrates
   ids: BRENDA BS419515
- protein S-acyltransferase (EC 2.3.1.225): palmitoyl-CoA + [Ras]-L-cysteine = [Ras]-S-palmitoyl-L-cysteine + CoA
   note: natural substrates
   ids: BRENDA BS419516
- protein S-acyltransferase (EC 2.3.1.225): palmitoyl-CoA + [RGS4]-L-cysteine = [RGS4]-S-palmitoyl-L-cysteine + CoA
   note: natural substrates
   ids: BRENDA BS419517
- protein S-acyltransferase (EC 2.3.1.225): palmitoyl-CoA + [SNAP-25]-L-cysteine = [SNAP-25]-S-palmitoyl-L-cysteine + CoA
   note: natural substrates
   ids: BRENDA BS419519
- protein S-acyltransferase (EC 2.3.1.225): palmitoyl-CoA + [Vac8p]-L-cysteine = [Vac8p]-S-palmitoyl-L-cysteine + CoA
   note: natural substrates
   ids: BRENDA BS419520
- protein S-acyltransferase (EC 2.3.1.225): palmitoyl-CoA + [Vac8]-L-cysteine = [Vac8]-S-palmitoyl-L-cysteine + CoA
   note: natural substrates
   ids: BRENDA BS419521
- protein S-acyltransferase (EC 2.3.1.225): palmitoyl-CoA + [Yck2p]-L-cysteine = [Yck2p]-S-palmitoyl-L-cysteine + CoA
   note: natural substrates
   ids: BRENDA BS419522
- sphingosine N-acyltransferase (EC 2.3.1.24): D-sphingosine + palmitoyl-CoA = N-palmitoyl-D-sphingosine + CoA
   note: natural substrates
   ids: BRENDA BS448550
- glucosamine-1-phosphate N-acetyltransferase (EC 2.3.1.157): UDP-N-acetyl-alpha-D-glucosamine + H2O = UMP + N-acetyl-alpha-D-glucosaminyl-1-phosphate
   note: natural substrates
   ids: BRENDA BS165464
- 1-acylglycerophosphatidylinositol O-acyltransferase (EC 2.3.1.B46): eicosapentaenoyl-CoA + 1-acyl-lysophosphatidylinositol = CoA + 1-acyl-2-eicosapentaenoyl-lysophosphatidylinositol
   note: natural substrates
   ids: BRENDA BS454391
- 1-acylglycerol-3-phosphate O-acyltransferase (EC 2.3.1.51): eicosapentaenoyl-CoA + 1-acyl-lysophosphatidic acid = CoA + 1-acyl-2-eicosapentaenoyl-lysophosphatidic acid
   note: natural substrates
   ids: BRENDA BS454392
- D-amino-acid N-acetyltransferase (EC 2.3.1.36): propionyl-CoA + D-alanine = CoA + N-propionyl-D-alanine
   note: natural substrates
   ids: BRENDA BS320834
- poly[(R)-3-hydroxyalkanoate] polymerase (EC 2.3.1.304): 3-hydroxybutyryl-CoA + [(R)-3-hydroxybutanoate]n = [(R)-3-hydroxybutanoate]n+1 + CoA
   note: natural substrates, generic, polymer
   ids: BRENDA BR53057
- poly[(R)-3-hydroxyalkanoate] polymerase (EC 2.3.1.304): 3-hydroxybutyryl-CoA + 3-hydroxyvalerate = poly(3-hydroxybutyrate-co-3-hydroxyvalerate) + CoA
   note: natural substrates, generic, polymer
   ids: BRENDA BS395727
- very-long-chain ceramide synthase (EC 2.3.1.297): a very-long-chain fatty acyl-CoA + sphinganine = a very-long-chain sphinganine + CoA
   note: natural substrates, generic
   ids: BRENDA BS454222
- very-long-chain ceramide synthase (EC 2.3.1.297): D-erythro-sphinganine + nervonoyl-CoA = N-nervonoyl-D-sphinganine + CoA
   note: natural substrates
   ids: BRENDA BS448548
- sphingoid base N-stearoyltransferase (EC 2.3.1.299): dihydrosphingosine + 2-hydroxystearoyl-CoA = N-2-hydroxystearoylsphingosine + CoA
   note: natural substrates
   ids: BRENDA BS448555
- lysine N-acetyltransferase (EC 2.3.1.32): acetyl phosphate + L-ornithine = phosphate + N5-acetyl-L-ornithine
   note: natural substrates
   ids: BRENDA BS320804
- diacylglycerol O-acyltransferase (EC 2.3.1.20): 1,2-diricinoleoyl-sn-glycerol + ricinoleoyl-CoA = triricinolein + CoA
   note: natural substrates
   ids: BRENDA BS386021
- phosphatidylcholine-retinol O-acyltransferase (EC 2.3.1.135): lecithin + all-trans-retinol-[cellular retinol-binding protein] = 2-acylglycerophosphocholine + all-trans-retinyl ester-[cellular retinol-binding protein]
   note: natural substrates, generic
   ids: BRENDA BS386557
- phosphatidylcholine-retinol O-acyltransferase (EC 2.3.1.135): lecithin + 11-cis-retinol-[cellular retinol-binding protein] = 2-acylglycerophosphocholine + 11-cis-retinyl ester-[cellular retinol-binding protein]
   note: natural substrates, generic
   ids: BRENDA BS386556
- phosphatidylcholine-retinol O-acyltransferase (EC 2.3.1.135): phosphatidylcholine + all-trans-retinylamine = 2-acylglycerophosphocholine + all-trans-retinyl acylamide
   note: natural substrates, generic
   ids: BRENDA BS386661
- phosphatidylcholine-retinol O-acyltransferase (EC 2.3.1.135): phosphatidylcholine + all-trans-retinol-[cellular-retinol-binding-protein] = 2-acylglycerophosphocholine + all-trans-retinyl-ester-[cellular-retinol-binding-protein]
   note: natural substrates, generic
   ids: BRENDA BS375243
- phosphatidylcholine-retinol O-acyltransferase (EC 2.3.1.135): lecithin + retinol-[cellular retinol-binding protein III] = 2-acylglycerophosphocholine + retinyl ester-[cellular retinol-binding protein III]
   note: natural substrates, generic
   ids: BRENDA BS386558
- phosphatidylcholine-retinol O-acyltransferase (EC 2.3.1.135): phosphatidylcholine + 11-cis-retinoll-[cellular-retinol-binding-protein] = 2-acylglycerophosphocholine + 11-cis-retinyl-ester-[cellular-retinol-binding-protein]
   note: natural substrates, generic, protein
   ids: BRENDA BS419529
- dihydrolipoyllysine-residue succinyltransferase (EC 2.3.1.61): succinyl-CoA + dihydrolipoamide = CoA + S-succinyldihydrolipoamide
   note: natural substrates
   ids: BRENDA BS321127
- [protein]-L-lysine N-acetyltransferase (EC 2.3.1.B34): succinyl-CoA + [AcsA]-L-Lys = CoA + [AcsA]-N6-succinyl-L-Lys
   note: natural substrates
   ids: BRENDA BS454654
- 10-deacetylbaccatin III 10-O-acetyltransferase (EC 2.3.1.167): butyryl-CoA + 10-deacetylbaccatin III = CoA + 10-deacetyl-10-butyrylbaccatin III
   note: natural substrates
   ids: BRENDA BS386389
- beta-ketoacyl-[acyl-carrier-protein] synthase III (EC 2.3.1.180); branched-chain beta-ketoacyl-[acyl-carrier-protein] synthase (EC 2.3.1.300): butyryl-CoA + malonyl-[acyl-carrier protein] = 3-oxo-hexanoyl-[acyl-carrier protein] + CoA + CO2
   note: natural substrates, protein
   ids: BRENDA BS380569
- dolichol O-acyltransferase (EC 2.3.1.123): oleoyl-CoA + dolichol = CoA + dolichyl oleate
   note: natural substrates, polymer
   ids: BRENDA BS320391
- sphingoid base N-stearoyltransferase (EC 2.3.1.299): oleoyl-CoA + sphingolipid = N-(oleoyl)-sphingolipid + CoA
   note: natural substrates, generic
   ids: BRENDA BS454450
- plasmalogen synthase (EC 2.3.1.25): oleoyl-CoA + 1-alkenyl-glycero-3-phosphorylcholine = CoA + 1-alkenyl-2-oleoyl-glycero-3-phosphorylcholine
   note: natural substrates, generic
   ids: BRENDA BS320748
- 1-acylglycerophosphocholine O-acyltransferase (EC 2.3.1.23): oleoyl-CoA + 1-oleoyl-sn-glycero-3-phosphocholine = CoA + 1,2-dioleoyl-sn-glycero-3-phosphocholine
   note: natural substrates
   ids: BRENDA BS435685
- 1-acylglycerol-3-phosphate O-acyltransferase (EC 2.3.1.51): oleoyl-CoA + 1-oleoyl-2-lysophosphatidylinositol = CoA + 1,2-dioleoyl-sn-phosphatidylinositol
   note: natural substrates
   ids: BRENDA BS410003
- ultra-long-chain ceramide synthase (EC 2.3.1.298): an ultra-long-chain fatty acyl-CoA + phytosphingosine = phytoceramide + CoA
   note: natural substrates, generic
   ids: BRENDA BS448442
- N-terminal amino-acid Nalpha-acetyltransferase NatA (EC 2.3.1.255); N-terminal L-serine Nalpha-acetyltransferase NatD (EC 2.3.1.257); N-terminal methionine Nalpha-acetyltransferase NatE (EC 2.3.1.258); arylamine N-acetyltransferase (EC 2.3.1.5): acetyl-CoA + peptide = CoA + Nalpha-acetylpeptide
   note: natural substrates, generic
   ids: BRENDA BS321436
- D-amino-acid N-acetyltransferase (EC 2.3.1.36): acetyl-CoA + D-cysteine = CoA + N-acetyl-D-cysteine
   note: natural substrates
   ids: BRENDA BS320830
- alcohol O-acetyltransferase (EC 2.3.1.84): acetyl-CoA + indole-3-ethanol = CoA + indole-3-ethanol acetate
   note: natural substrates
   ids: BRENDA BS454252
- diamine N-acetyltransferase (EC 2.3.1.57): acetyl-CoA + amantadine = CoA + N1-acetylamantadine
   note: natural substrates
   ids: BRENDA BS321104
- histone acetyltransferase (EC 2.3.1.48): 4 acetyl-CoA + histone H4 = 4 CoA + tetraacetylhistone H4
   note: natural substrates
   ids: BRENDA BS419282
- histone acetyltransferase (EC 2.3.1.48): acetyl-CoA + [histone H4]-L-lysine8 = CoA + [histone H4]-N6-acetyl-L-lysine8
   note: natural substrates, protein
   ids: BRENDA BS454295
- histone acetyltransferase (EC 2.3.1.48): acetyl-CoA + [histone H4]-L-lysine5 = CoA + [histone H4]-N6-acetyl-L-lysine5
   note: natural substrates
   ids: BRENDA BS454293
- histone acetyltransferase (EC 2.3.1.48): acetyl-CoA + histone H4 = CoA + acetylhistone H4
   note: natural substrates
   ids: BRENDA BS320933
- 3-oxoadipyl-CoA thiolase (EC 2.3.1.174): 4-methyl-3-oxoadipyl-CoA + CoA = methylsuccinyl-CoA + acetyl-CoA
   note: natural substrates
   ids: BRENDA BS407063
- N-terminal methionine Nalpha-acetyltransferase NatE (EC 2.3.1.258): acetyl-CoA + MLGPEGGRWG = CoA + Ac-MLGPEGGRWG
   note: natural substrates
   ids: BRENDA BS419323
- L-glutamate-5-semialdehyde N-acetyltransferase (EC 2.3.1.271): acetyl-CoA + cis-4-hydroxy-L-proline = CoA + N-acetyl-cis-4-hydroxy-L-proline
   note: natural substrates
   ids: BRENDA BS444196
- D-amino-acid N-acetyltransferase (EC 2.3.1.36): acetyl-CoA + D-tyrosine = CoA + N-acetyl-D-tyrosine
   note: natural substrates
   ids: BRENDA BS320829
- D-amino-acid N-acetyltransferase (EC 2.3.1.36): acetyl-CoA + D-leucine = CoA + N-acetyl-D-leucine
   note: natural substrates
   ids: BRENDA BS320820
- D-amino-acid N-acetyltransferase (EC 2.3.1.36): acetyl-CoA + D-threonine = CoA + N-acetyl-D-threonine
   note: natural substrates
   ids: BRENDA BS320827
- N-terminal amino-acid Nalpha-acetyltransferase NatA (EC 2.3.1.255): acetyl-CoA + DDDIAAL = CoA + N-acetyl-DDDIAAL
   note: natural substrates
   ids: BRENDA BS438165
- N-terminal amino-acid Nalpha-acetyltransferase NatA (EC 2.3.1.255): acetyl-CoA + EEEIAAL = CoA + N-acetyl-EEEIAAL
   note: natural substrates
   ids: BRENDA BS438166
- N-terminal amino-acid Nalpha-acetyltransferase NatA (EC 2.3.1.255): acetyl-CoA + MLGPEGG = CoA + N-acetyl-MLGPEGG
   note: natural substrates
   ids: BRENDA BS438169
- N-terminal amino-acid Nalpha-acetyltransferase NatA (EC 2.3.1.255): acetyl-CoA + SESSSKS = CoA + N-acetyl-SESSSKS
   note: natural substrates
   ids: BRENDA BS438174
- L-glutamate-5-semialdehyde N-acetyltransferase (EC 2.3.1.271): acetyl-CoA + L-DELTA1-pyrroline 5-carboxylate + H2O = CoA + N-acetyl-glutamate-gamma-semialdehyde
   note: natural substrates
   ids: BRENDA BS444201
- N-terminal methionine Nalpha-acetyltransferase NatE (EC 2.3.1.258): acetyl-CoA + an N-terminal-L-methionyl-L-phenylalanyl-[protein] = an N-terminal-Nalpha-acetyl-L-methionyl-L-phenylalany-[protein] + CoA
   note: natural substrates
   ids: BRENDA BR51881
- N-terminal methionine Nalpha-acetyltransferase NatC (EC 2.3.1.256): acetyl-CoA + an N-terminal-L-methionyl-L-histidyl-[protein] = an N-terminal-Nalpha-acetyl-L-methionyl-L-histidyl-[protein] + CoA
   note: natural substrates
   ids: BRENDA BS438136
- N-terminal L-serine Nalpha-acetyltransferase NatD (EC 2.3.1.257): acetyl-CoA + Ser-Gly-Arg-Gly = acetyl-CoA + Nalpha-acetyl-Ser-Gly-Arg-Lys
   note: natural substrates
   ids: BRENDA BS438172
- N-terminal L-serine Nalpha-acetyltransferase NatD (EC 2.3.1.257): acetyl-CoA + Ser-Gly-Gly-Lys = acetyl-CoA + Nalpha-acetyl-Ser-Gly-Gly-Lys
   note: natural substrates
   ids: BRENDA BS438173
- diamine N-acetyltransferase (EC 2.3.1.57): 3 acetyl-CoA + spermidine = 3 CoA + N1,N4,N8-triacetylspermidine
   note: natural substrates
   ids: BRENDA BS419940
- D-amino-acid N-acetyltransferase (EC 2.3.1.36): acetyl-CoA + D-valine = CoA + N-acetyl-D-valine
   note: natural substrates
   ids: BRENDA BS320828
- histone acetyltransferase (EC 2.3.1.48): acetyl-CoA + [histone H3]-L-lysine9 = CoA + [histone H3]-N6-acetyl-L-lysine9
   note: natural substrates, protein
   ids: BRENDA BS454287
- histone acetyltransferase (EC 2.3.1.48): acetyl-CoA + [histone H3]-L-lysine = CoA + [histone H3]-N6-acetyl-L-lysine
   note: natural substrates, protein
   ids: BRENDA BS454288
- L-glutamate-5-semialdehyde N-acetyltransferase (EC 2.3.1.271): acetyl-CoA + DELTA1-pyrroline-5-carboxylate + H2O = CoA + N-acetyl-glutamate-gamma-semialdehyde
   note: natural substrates
   ids: BRENDA BS444197
- heptaprenylglycerol processing acetyltransferase (EC 2.3.1.B45): acetyl-CoA + heptaprenylglycerol = CoA + O-acetylheptaprenylglycerol
   note: natural substrates
   ids: BRENDA BR53142
- heptaprenylglycerol processing acetyltransferase (EC 2.3.1.B45): acetyl-CoA + O-acetylheptaprenylglycerol = CoA + O-1,2-diacetylheptaprenylglycerol
   note: natural substrates
   ids: BRENDA BR53143
- N-acetylneuraminate 7-O(or 9-O)-acetyltransferase (EC 2.3.1.45): acetyl-CoA + ganglioside GD3 = CoA + 9'-O-acetyl-ganglioside GD3
   note: natural substrates, generic
   ids: BRENDA BS454250
- gentamicin 3-N-acetyltransferase (EC 2.3.1.60): acetyl-CoA + astromicin = CoA + N3-acetylastromicin
   note: natural substrates
   ids: BRENDA BS454248
- D-amino-acid N-acetyltransferase (EC 2.3.1.36): acetyl-CoA + D-glutamine = CoA + N-acetyl-D-glutamine
   note: natural substrates
   ids: BRENDA BS320817
- alpha-L-Rha-(1->2)-alpha-D-Man-(1->2)-alpha-D-Man-(1->3)-alpha-D-Gal-PP-Und 2IV-O-acetyltransferase (EC 2.3.1.303): acetyl-CoA + alpha-L-Rha-(1->2)-alpha-D-Man-(1->2)-alpha-D-Man-(1->3)-alpha-D-Gal-PP-Und = CoA + 2-O-acetyl-alpha-L-Rha-(1->2)-alpha-D-Man-(1->2)-alpha-D-Man-(1->3)-alpha-D-Gal-PP-Und
   note: natural substrates
   ids: BRENDA BR53233
- alpha-L-Rha-(1->2)-alpha-D-Man-(1->2)-alpha-D-Man-(1->3)-alpha-D-Gal-PP-Und 2IV-O-acetyltransferase (EC 2.3.1.303): acetyl-CoA + alpha-L-Rha-(1->2)-alpha-D-Man-(1->2)-alpha-D-Man-(1->3)-alpha-D-Gal-PP-decaprenol = CoA + 2-O-acetyl-alpha-L-Rha-(1->2)-alpha-D-Man-(1->2)-alpha-D-Man-(1->3)-alpha-D-Gal-PP-decaprenol
   note: natural substrates
   ids: BRENDA BS458482
- N-acetylneuraminate 7-O(or 9-O)-acetyltransferase (EC 2.3.1.45): acetyl-CoA + CMP-5-N-acetylneuraminic acid = CoA + CMP-5-N-acetyl-7-O-acetyl-neuraminate
   note: natural substrates
   ids: BRENDA BS386196
- N-acetylneuraminate 7-O(or 9-O)-acetyltransferase (EC 2.3.1.45): acetyl-CoA + CMP-5-N-acetylneuraminic acid = CoA + CMP-5-N-acetyl-8-O-acetyl-neuraminate
   note: natural substrates
   ids: BRENDA BS386197
- N-acetylneuraminate 7-O(or 9-O)-acetyltransferase (EC 2.3.1.45): acetyl-CoA + CMP-5-N-acetylneuraminic acid = CoA + CMP-5-N-acetyl-9-O-acetyl-neuraminate
   note: natural substrates
   ids: BRENDA BS386198
- D-amino-acid N-acetyltransferase (EC 2.3.1.36): acetyl-CoA + D-asparagine = CoA + N-acetyl-D-asparagine
   note: natural substrates
   ids: BRENDA BS320832
- D-amino-acid N-acetyltransferase (EC 2.3.1.36): acetyl-CoA + D-asparaginate = CoA + N-acetyl-D-asparaginate
   note: natural substrates
   ids: BRENDA BS320833
- N-acetylneuraminate 7-O(or 9-O)-acetyltransferase (EC 2.3.1.45): acetyl-CoA + CMP-N-acetylneuraminic acid = CoA + CMP-N-acetyl-9-O-acetyl-neuraminate
   note: natural substrates
   ids: BRENDA BS386199
- N-acetylneuraminate 7-O(or 9-O)-acetyltransferase (EC 2.3.1.45): acetyl-CoA + CMP-N-acetylneuraminate = CoA + N-acetyl-9-O-acetylneuraminate + CMP
   note: natural substrates
   ids: BRENDA BS434582
- dolichol O-acyltransferase (EC 2.3.1.123): acetyl-CoA + dolichol = CoA + dolichyl acetate
   note: natural substrates, polymer
   ids: BRENDA BS320392
- gentamicin 3-N-acetyltransferase (EC 2.3.1.60): acetyl-CoA + gentamicin = CoA + N3-acetylgentamicin
   note: natural substrates
   ids: BRENDA BS454251
- diamine N-acetyltransferase (EC 2.3.1.57): 3 acetyl-CoA + 2 spermine = 3 CoA + N1-acetylspermine + N1,N12-diacetylspermine
   note: natural substrates
   ids: BRENDA BS407097
- long-chain-alcohol O-fatty-acyltransferase (EC 2.3.1.75): cis-11-eicosenol + acetyl-CoA = cis-11-eicosenyl acetate + CoA
   note: natural substrates
   ids: BRENDA BS370339
- arylamine N-acetyltransferase (EC 2.3.1.5): acetyl-CoA + hydralazine = CoA + N-acetylhydralazine
   note: natural substrates
   ids: BRENDA BS379128
- histone acetyltransferase (EC 2.3.1.48): acetyl-CoA + p53 = CoA + acetyl-p53
   note: natural substrates
   ids: BRENDA BS407094
- D-amino-acid N-acetyltransferase (EC 2.3.1.36): acetyl-CoA + D-histidine = CoA + N-acetyl-D-histidine
   note: natural substrates
   ids: BRENDA BS320818
- arylamine N-acetyltransferase (EC 2.3.1.5): acetyl-CoA + 4-aminobiphenyl = N-acetyl-4-aminobiphenyl + CoA
   note: natural substrates
   ids: BRENDA BS386190
- arylamine N-acetyltransferase (EC 2.3.1.5): acetyl-CoA + N-hydroxy-4-aminobiphenyl = N-acetyl-N-hydroxy-4-aminobiphenyl + CoA
   note: natural substrates
   ids: BRENDA BS386203
- 2-acylglycerol O-acyltransferase (EC 2.3.1.22): 2-acyl-sn-glycerol + acetyl-CoA = diacylglycerol + CoA
   note: natural substrates, generic
   ids: BRENDA BS407009
- polysialic-acid O-acetyltransferase (EC 2.3.1.136): acetyl-CoA + an alpha-2,8-linked polymer of sialic acid = CoA + silaic acid acetylated at O-7 or O-9
   note: natural substrates, generic, polymer
   ids: BRENDA BS375023
- polysialic-acid O-acetyltransferase (EC 2.3.1.136): acetyl-CoA + an alpha-2,8-linked polymer of sialic acid = CoA + polysialic acid acetylated at O-7 or O-9
   note: natural substrates, polymer
   ids: BRENDA BR43996
- alcohol O-acetyltransferase (EC 2.3.1.84): acetyl-CoA + alcohol = CoA + acetate
   note: natural substrates, generic
   ids: BRENDA BS407077
- N-acetylneuraminate 7-O(or 9-O)-acetyltransferase (EC 2.3.1.45): acetyl-CoA + CMP-5-N-acetylneuraminate = CoA + CMP-5-N-acetyl-9-O-acetylneuraminate
   note: natural substrates
   ids: BRENDA BS454249
- D-amino-acid N-acetyltransferase (EC 2.3.1.36): acetyl-CoA + D-norvaline = CoA + N-acetyl-D-norvaline
   note: natural substrates
   ids: BRENDA BS320823
- D-amino-acid N-acetyltransferase (EC 2.3.1.36): acetyl-CoA + D-cystine = CoA + N-acetyl-D-cystine
   note: natural substrates
   ids: BRENDA BS320831
- aminoglycoside 3-N-acetyltransferase (EC 2.3.1.81): acetyl-CoA + dibekacin = CoA + N3-acetyldibekacin
   note: natural substrates
   ids: BRENDA BS434583
- N-acetylneuraminate 7-O(or 9-O)-acetyltransferase (EC 2.3.1.45): acetyl-CoA + N-acetyl-9-O-acetylneuraminate = N-acetyl-7,9-O-diacetylneuraminate
   note: natural substrates
   ids: BRENDA BS454255
- D-amino-acid N-acetyltransferase (EC 2.3.1.36): acetyl-CoA + D-isoleucine = CoA + N-acetyl-D-isoleucine
   note: natural substrates
   ids: BRENDA BS320826
- phenylglycine N-acetyltransferase (EC 2.3.1.B37): acetyl-CoA + L-phenylglycine = (2S)-2-acetylamino-2-phenylacetic acid
   note: natural substrates
   ids: BRENDA BR51628
- histone acetyltransferase (EC 2.3.1.48): histone H3 + acetyl-CoA = acetyl-histone H3 + CoA
   note: natural substrates
   ids: BRENDA BS386505
- histone acetyltransferase (EC 2.3.1.48): acetyl-CoA + histone H3 = CoA + acetylhistone H3
   note: natural substrates
   ids: BRENDA BS320936
- histone acetyltransferase (EC 2.3.1.48): acetyl-CoA + histone H2A = CoA + acetylhistone H2A
   note: natural substrates
   ids: BRENDA BS320938
- histone acetyltransferase (EC 2.3.1.48): piccoloNuA4 peptide + acetyl-CoA = acetyl-piccoloNuA4 peptide + CoA
   note: natural substrates, generic
   ids: BRENDA BS386664
- histone acetyltransferase (EC 2.3.1.48): acetyl-CoA + c-Myc = CoA + acetylated c-Myc
   note: natural substrates
   ids: BRENDA BS407080
- protein acetyltransferase (Alba1-protein acetylating) (EC 2.3.1.B27): acetyl-CoA + [DNA-binding protein Alba1]-L-lysine16 = CoA + [DNA-binding protein Alba1]-N6-acetyl-L-lysine16
   note: natural substrates, generic, protein
   ids: BRENDA BR50866
- histone acetyltransferase (EC 2.3.1.48): androgen receptor + acetyl-CoA = acetylated androgen receptor + CoA
   note: natural substrates
   ids: BRENDA BS386230
- alpha-tubulin N-acetyltransferase (EC 2.3.1.108): acetyl-CoA + cortactin = CoA + N-acetyl-cortactin
   note: natural substrates
   ids: BRENDA BS419318
- diamine N-acetyltransferase (EC 2.3.1.57): acetyl-CoA + eIF5A = CoA + acytyl-eIF5A
   note: natural substrates
   ids: BRENDA BS419321
- N-acetylneuraminate 7-O(or 9-O)-acetyltransferase (EC 2.3.1.45): acetyl-CoA + 5-N-acetylneuraminic acid = CoA + 5-N-acetyl-8-O-acetyl-neuraminate
   note: natural substrates
   ids: BRENDA BS386193
- polysialic-acid O-acetyltransferase (EC 2.3.1.136): acetyl-CoA + sialic acid polymer of length 12-14 = CoA + O-acetyl sialic acid polymer
   note: natural substrates, generic, polymer
   ids: BRENDA BS320448
- histone acetyltransferase (EC 2.3.1.48): acetyl-CoA + histone H = CoA + acetylhistone H
   note: natural substrates
   ids: BRENDA BS375028
- N-terminal amino-acid Nalpha-acetyltransferase NatA (EC 2.3.1.255): acetyl-CoA + Orc1p = CoA + Nalpha-acetyl-[Orc1p]
   note: natural substrates
   ids: BRENDA BS375030
- N-terminal amino-acid Nalpha-acetyltransferase NatA (EC 2.3.1.255): acetyl-CoA + silencing facor Sir3p = CoA + Nalpha-acetyl-[silencing factor Sir3p]
   note: natural substrates
   ids: BRENDA BS375031
- histone acetyltransferase (EC 2.3.1.48): ATM kinase + acetyl-CoA = acetylated ATM kinase + CoA
   note: natural substrates
   ids: BRENDA BS386237
- histone acetyltransferase (EC 2.3.1.48): promyelotic leukemia zinc finger gene + acetyl-CoA = acetylated promyelotic leukemia zinc finger gene + CoA
   note: natural substrates, generic
   ids: BRENDA BS386667
- 1-acylglycerophosphocholine O-acyltransferase (EC 2.3.1.23); 1-alkylglycerophosphocholine O-acetyltransferase (EC 2.3.1.67): acetyl-CoA + lyso-platelet-activating factor = platelet-activating factor + CoA
   note: natural substrates, generic
   ids: BRENDA BS387741
- D-amino-acid N-acetyltransferase (EC 2.3.1.36): acetyl-CoA + norleucine = CoA + N-acetyl-D-norleucine
   note: natural substrates
   ids: BRENDA BS320822
- histone acetyltransferase (EC 2.3.1.48): acetyl-CoA + [DNMT1]-L-lysine = CoA + [DNMT1]-N6-acetyl-L-lysine
   note: natural substrates
   ids: BRENDA BS454273
- histone acetyltransferase (EC 2.3.1.48): acetyl-CoA + [p53]-L-lysine = CoA + [p53]-N6-acetyl-L-lysine
   note: natural substrates
   ids: BRENDA BS454300
- aminoglycoside 6'-N-acetyltransferase (EC 2.3.1.82): acetyl-CoA + aminoglycoside = CoA + 6'-N-acetylaminoglycoside
   note: natural substrates, generic
   ids: BRENDA BS407078
- lysine N-acetyltransferase (EC 2.3.1.32); histone acetyltransferase (EC 2.3.1.48): acetyl-CoA + beta-site amyloid precursor protein-cleaving enzyme 1 = CoA + acetylated beta-site amyloid precursor protein-cleaving enzyme 1
   note: natural substrates
   ids: BRENDA BS407079
- histone acetyltransferase (EC 2.3.1.48): acetyl-CoA + p50 protein = CoA + acetyl-p50 protein
   note: natural substrates
   ids: BRENDA BS407093
- histone acetyltransferase (EC 2.3.1.48): acetyl-CoA + p65 protein = CoA + acetyl-p65 protein
   note: natural substrates
   ids: BRENDA BS407095
- N-terminal amino-acid Nalpha-acetyltransferase NatA (EC 2.3.1.255): acetyl-CoA + PCNP protein = CoA + Nalpha-acetyl-PCNP protein
   note: natural substrates
   ids: BRENDA BS419324
- histone acetyltransferase (EC 2.3.1.48): acetyl-CoA + [EGR2]-L-lysine = CoA + [EGR2]-N6-acetyl-L-lysine
   note: natural substrates
   ids: BRENDA BS454275
- histone acetyltransferase (EC 2.3.1.48): acetyl-CoA + [histone H4]-L-lysine = CoA + [histone H4]-N6-acetyl-L-lysine
   note: natural substrates, protein
   ids: BRENDA BS454296
- histone acetyltransferase (EC 2.3.1.48): acetyl-CoA + [histone H2B]-L-lysine = CoA + [histone H2B]-N6-acetyl-L-lysine
   note: natural substrates
   ids: BRENDA BS454281
- [protein]-L-lysine N-acetyltransferase (EC 2.3.1.B34): acetyl-CoA + [AcsA]-L-Lys = CoA + [AcsA]-N6-acetyl-L-Lys
   note: natural substrates
   ids: BRENDA BS434592
- [protein]-L-lysine N-acetyltransferase (EC 2.3.1.B34): acetyl-CoA + [an AMP-forming acyl-CoA synthase]-L-lysine = CoA + [an AMP-forming acyl-CoA synthase]-N6-acetyl-L-lysine
   note: natural substrates, generic
   ids: BRENDA BR51685
- [protein]-L-lysine N-acetyltransferase (EC 2.3.1.B34): acetyl-CoA + [AacS]-L-Lys617 = CoA + [AacS]-Nepsilon-acetyl-L-Lys617
   note: natural substrates
   ids: BRENDA BS434591
- [protein]-L-lysine N-acetyltransferase (EC 2.3.1.B34): acetyl-CoA + [BtyA]-L-Lys = CoA + [BtyA]-N6-acetyl-L-Lys
   note: natural substrates
   ids: BRENDA BS434593
- [protein]-L-lysine N-acetyltransferase (EC 2.3.1.B34): acetyl-CoA + [DcaA]-L-Lys = CoA + [DcaA]-N6-acetyl-L-Lys
   note: natural substrates
   ids: BRENDA BS434594
- [protein]-L-lysine N-acetyltransferase (EC 2.3.1.B34): acetyl-CoA + [DcaB]-L-Lys = CoA + [DcaB]-N6-acetyl-L-Lys
   note: natural substrates
   ids: BRENDA BS434595
- [protein]-L-lysine N-acetyltransferase (EC 2.3.1.B34): acetyl-CoA + [DcaC]-L-Lys = CoA + [DcaC]-N6-acetyl-L-Lys
   note: natural substrates
   ids: BRENDA BS434596
- [protein]-L-lysine N-acetyltransferase (EC 2.3.1.B34): acetyl-CoA + [LcsB mutant L500V]-L-Lys = CoA + [LcsB mutant L500V]-N6-acetyl-L-Lys
   note: natural substrates
   ids: BRENDA BS434597
- [protein]-L-lysine N-acetyltransferase (EC 2.3.1.B34): acetyl-CoA + [Micau_0428]-L-Lys619 = CoA + [Micau_0428]-N6-acetyl-L-Lys619
   note: natural substrates
   ids: BRENDA BS434598
- [protein]-L-lysine N-acetyltransferase (EC 2.3.1.B34): acetyl-CoA + [PimA]-L-Lys534 = CoA + [PimA]-N6-acetyl-L-Lys534
   note: natural substrates
   ids: BRENDA BS434599
- [protein]-L-lysine N-acetyltransferase (EC 2.3.1.B34): acetyl-CoA + [VcsA]-L-Lys = CoA + [VcsA]-N6-acetyl-L-Lys
   note: natural substrates
   ids: BRENDA BS434600
- N-terminal methionine Nalpha-acetyltransferase NatB (EC 2.3.1.254): acetyl-CoA + an N-terminal L-methionyl-L-asparaginyl-[protein] = an N-terminal Nalpha-acetyl-L-methionyl-L-asparginyl-[protein] + CoA
   note: natural substrates
   ids: BRENDA BS454242
- N-terminal amino-acid Nalpha-acetyltransferase NatA (EC 2.3.1.255): acetyl-CoA + an N-terminal-L-alanyl-[protein] = an N-terminal-Nalpha-acetyl-L-alanyl-[protein] + CoA
   note: natural substrates
   ids: BRENDA BR51863
- N-terminal methionine Nalpha-acetyltransferase NatC (EC 2.3.1.256): acetyl-CoA + an N-terminal-L-methionyl-L-leucyl-[Arl8b protein] = an N-terminal-Nalpha-acetyl-L-methionyl-L-leucyl-[Arl8b protein] + CoA
   note: natural substrates
   ids: BRENDA BS438138